L-threonine biosynthesis in Campylobacter lari (strain RM2100 / D67 / ATCC BAA-1060)

Class: Amino-acid biosynthesis

Sub-pathway: L-threonine from L-aspartate
Step 4 of 5: Homoserine kinase, gene thrB (Cla_0220), UniProt B9KEU8, EC 2.7.1.39
  L-homoserine + ATP = O-phospho-L-homoserine + ADP + H(+) [RHEA:13985]
  Location: Cytoplasm
  Evidence for the pathway: by sequence model
